MNXR112342: R08849

Reaction: 5-S-cysteinyldopa = Phaeomelanin
Not balanced or not checked.
Compounds:
- 5-S-cysteinyldopa (MNXM11234; chebi:195517), C12H16N2O6S, charge 0, SMILES [NH3+][C@@H](CSC1=CC(C[C@H]([NH3+])C(=O)[O-])=CC(O)=C1O)C(=O)[O-]
- Phaeomelanin (MNXM20404; chebi:81393)

The same reaction in each source database:
- KEGG R08849: Cysteinyldopa <=> Phaeomelanin
- ModelSEED rxn15820 (R08849): Cysteinyldopa = Phaeomelanin
